Organism: Homo sapiens
Source: miRTarBase
Content: experimentally tested microRNA to target interactions; genes are those of the organism named

Repressed targets with strong evidence (33):
- ADAM9 (ADAM metallopeptidase domain 9): Immunohistochemistry, Luciferase reporter assay, qRT-PCR, Western blot; PMID 26507842
- SATB2 (SATB homeobox 2): Luciferase reporter assay, Western blot; PMID 26785690
- TWIST1 (twist family bHLH transcription factor 1): Luciferase reporter assay, qRT-PCR, Western blot (site AAUGCA); Luciferase reporter assay, qRT-PCR, Western blot (site AAUGCA, without targeted sequence); PMID 24468065, 26330060
- HMGA2 (high mobility group AT-hook 2): Luciferase reporter assay, Western blot (site CAAUGCA-CAAUGCA-AAUGCA, GGTACC-CAAUGCA-AAUGCA); PMID 23625920
- PTHLH (parathyroid hormone like hormone): Luciferase reporter assay (site AAUGCA, AAUCGA); PMID 23453925
- PRKCB (protein kinase C beta): qRT-PCR, Western blot; PMID 26280760
- PIM3 (Pim-3 proto-oncogene, serine/threonine kinase): Immunoprecipitaion, Luciferase reporter assay, qRT-PCR, Western blot (site ACGUCCUGCACACACAAUGCAA); PMID 25971209
- FOSL1 (FOS like 1, AP-1 transcription factor subunit): Immunofluorescence, Luciferase reporter assay, qRT-PCR, Western blot; PMID 23527086
- FOXP1 (forkhead box P1): Sequencing, luciferasereporterassay, westernblotting, qrt-pcr; PMID 32996692
- ROS1 (ROS proto-oncogene 1, receptor tyrosine kinase): Immunohistochemistry, Luciferase reporter assay, qRT-PCR, Western blot; PMID 26507842
- PIM1 (Pim-1 proto-oncogene, serine/threonine kinase): Reporter assay; PMID 21743487
- CPT1A (carnitine palmitoyltransferase 1A): Luciferase reporter assay, qRT-PCR, Western blot (site CAAUGCA); PMID 27199118
- EN2 (engrailed homeobox 2): Luciferase reporter assay, qRT-PCR, Western blot, MTT (site UCAGUCCGCGCUAAACAAUGCAA, ACGUUACGUUGAACAAUGCAG); PMID 27900039
- ACTB (actin beta): Flow, qRT-PCR, Western blot; PMID 25544258
- NPC1 (NPC intracellular cholesterol transporter 1): Luciferase reporter assay (site AATCAATGCACTGCTGT, AATCTTTGCACTGCTGT); Immunofluorescence, Luciferase reporter assay, Western blot (site ATAACATTTTATAGTTTAAA); PMID 20466885, 23547260
- PPARA (peroxisome proliferator activated receptor alpha): qRT-PCR, Western blot (site UCACCCGAUGUUAAUCAAUGCAC); PMID 24100264
- ABCA1 (ATP binding cassette subfamily A member 1): Luciferase reporter assay (site TCAATGCAATGCAATTCAATGC, TCTTTGTAATGCAATTCAATGC); Luciferase reporter assay (site AACUGGAUACUGUACUGAUACUAUUCAAUGCAAUGCAAUUCAAUGCAAUGAAAACAAAA, AACUGGAUACUGUACUGAUACUAUUCAAUCGAAUGCAAUUCAAUCGAAUGAAAACAAAA); Luciferase reporter assay (site TGTACTGATACTATTCAATGCAATGCAATTCAATGCAA, TGTACTGATACTATTCAATGCAATGCAGGGTGGGTTGA); PMID 20466885, 20466882, 20566875
- OSBPL6 (oxysterol binding protein like 6): Immunoprecipitaion, Luciferase reporter assay, qRT-PCR (site AAAUGCAAAGAUGUAC, AAAUGCAAAGAUGUACA); PMID 26941018
- NOMO1 (NODAL modulator 1): Luciferase reporter assay, Western blotting, qRT-PCR; PMID 33054489
- SP1 (Sp1 transcription factor): Luciferase reporter assay, Western blot (site AGUUCUCGUCAAUGGCCCUUUGA); PMID 23740614
- NFYC (nuclear transcription factor Y subunit gamma): Immunofluorescence, Luciferase reporter assay, Western blot (site CTAGGACACTGGTGCACTACAC, GGAAAATTCTTTGCATTTAA); PMID 23547260
- HIF1A (hypoxia inducible factor 1 subunit alpha): Luciferase reporter assay (site GCATCATTTTAAAAAATGCAC); PMID 25891797
- CDK16 (cyclin dependent kinase 16): Luciferase reporter assay (site UUUUUGUUUUUUUUAAAUGCAAU, UUUUUGUUUUUUUUAACGUGAAU); PMID 27073545
- CROT (carnitine O-octanoyltransferase): Immunofluorescence, Luciferase reporter assay, Western blot (site CTAACATTCCTTTAACAAGT); Luciferase reporter assay, qRT-PCR, Western blot (site CAAUGCA); PMID 23547260, 27199118
- HSPA8 (heat shock protein family A (Hsp70) member 8): Microarray, qRT-PCR, Western blot; PMID 28291769
- PRKAA1 (protein kinase AMP-activated catalytic subunit alpha 1): Luciferase reporter assay, qRT-PCR, Western blot; PMID 27199118
- NCOA3 (nuclear receptor coactivator 3): Immunofluorescence, Luciferase reporter assay, Western blot (site AGAACATTGGAAGAATCAAG, TTAACATTGTTGATTTCAGT); PMID 23547260
- HADHB (hydroxyacyl-CoA dehydrogenase trifunctional multienzyme complex subunit beta): Luciferase reporter assay, qRT-PCR, Western blot (site CAAUGCA); PMID 27199118
- MYC (MYC proto-oncogene, bHLH transcription factor): Immunoflourescence, Luciferase reporter assay, qRT-PCR, Western blot; PMID 23527086
- SRC (SRC proto-oncogene, non-receptor tyrosine kinase): Immunofluorescence, Luciferase reporter assay, Western blot (site ATAACATTGATTGAATTGCA, CAAACATTATCTCCTTTAGT); PMID 23547260
- ABCB11 (ATP binding cassette subfamily B member 11): Luciferase reporter assay, qRT-PCR (site CCCCCAUCAGUUGACCCAAUGCAAGAA); PMID 22767443
- SREBF1 (sterol regulatory element binding transcription factor 1): qRT-PCR, Western blot; PMID 24300912
- IRS2 (insulin receptor substrate 2): Immunofluorescence, Luciferase reporter assay, Western blot (site TGAACATTTTTAAGGTTTTA, CTAGGACACTGGTGCACTACAC); PMID 23547260

Weak evidence from CLASH, PMID 23622248 (4):
PCM1 RPRD1B RPS23 RUNDC3B

Weak evidence from HITS-CLIP, PMID 19536157 (3):
ATF7IP G2E3 CAPRIN1

Weak evidence from HITS-CLIP, PMID 23313552 (6):
- SSR2 (signal sequence receptor subunit 2)
- RTN3 (reticulon 3)
- ITGBL1 (integrin subunit beta like 1)
- SPIN4 (spindlin family member 4)
- ZNF208 (zinc finger protein 208)
- ARID5B (AT-rich interaction domain 5B)

Weak evidence from HITS-CLIP, PMID 23824327 (19):
ARHGAP31, ARPC1B, CCDC171, CDH6, EDN1, FER, HBS1L, LRRC40, NADSYN1, ONECUT3, OSCP1, PALLD, RAET1E, REEP1, RNF157, TMEM170A, TMEM170B, XIAP, ZNF347

Weak evidence from HITS-CLIP, PMID 27418678 (5):
- PAX4 (paired box 4)
- GLCCI1 (glucocorticoid induced 1)
- HEG1 (heart development protein with EGF like domains 1)
- KCTD16 (potassium channel tetramerization domain containing 16)
- ADAM12 (ADAM metallopeptidase domain 12)

Weak evidence from Immunoprecipitaion, microarray, qRT-PCR, PMID 25202981 (2):
UVRAG, PDE8A

Weak evidence from PAR-CLIP, HITS-CLIP, PMID 21572407 (1):
ACSL4

Weak evidence from PAR-CLIP, PMID 20371350 (8):
CCDC71L, RMND5A, RRP7A, SIX1, TMEM98, TSKU, ZCCHC14, ZNF415

Weak evidence from PAR-CLIP, PMID 21572407 (7):
- TENT5C (terminal nucleotidyltransferase 5C)
- PGM3 (phosphoglucomutase 3)
- STXBP2 (syntaxin binding protein 2)
- SLC16A1 (solute carrier family 16 member 1)
- ABHD2 (abhydrolase domain containing 2, acylglycerol lipase)
- DUSP8 (dual specificity phosphatase 8)
- ZNF223 (zinc finger protein 223)

Weak evidence from PAR-CLIP, PMID 22012620 (5):
- SNTB2 (syntrophin beta 2)
- PLEKHA8 (pleckstrin homology domain containing A8)
- SKIL (SKI like proto-oncogene)
- TRPC4 (transient receptor potential cation channel subfamily C member 4)
- AGO2 (argonaute RISC catalytic component 2)

Weak evidence from PAR-CLIP, PMID 22100165 (3):
- GM2A (ganglioside GM2 activator)
- PPIC (peptidylprolyl isomerase C)
- ZNF583 (zinc finger protein 583)

Weak evidence from PAR-CLIP, PMID 22291592 (1):
ARHGAP15

Weak evidence from PAR-CLIP, PMID 23446348 (8):
- PSAT1 (phosphoserine aminotransferase 1)
- GIGYF1 (GRB10 interacting GYF protein 1)
- RBBP9 (RB binding protein 9, serine hydrolase)
- RBM33 (RNA binding motif protein 33)
- SOCS5 (suppressor of cytokine signaling 5)
- MTRNR2L6 (MT-RNR2 like 6 (pseudogene))
- GAS1 (growth arrest specific 1)
- KPNA4 (karyopherin subunit alpha 4)

Weak evidence from PAR-CLIP, PMID 23592263 (4):
CNOT4 SEMA7A SLC30A1 YWHAG

Weak evidence from PAR-CLIP, PMID 24398324 (3):
- ZNF281 (zinc finger protein 281)
- SECISBP2L (SECIS binding protein 2 like)
- PABPC3 (poly(A) binding protein cytoplasmic 3)

Weak evidence from PAR-CLIP, PMID 26701625 (1):
SLC7A5

Weak evidence from PAR-CLIP, PMID 27292025 (4):
ATP6V0E1 CRK H2BC12 TNS1

Weak evidence from Sequencing, PAR-CLIP, PMID 20371350 (3):
NUFIP2, YWHAH, PAPOLG

Weak evidence from Sequencing, PMID 20371350 (60):
LRRC8A, LIMA1, STRBP, ANKRD29, CSNK1G3, AKAP11, BMI1, SERTAD2, GXYLT1, MLX, NCOA6, KCNK1, GTF2H3, SHCBP1, NR2C2AP, RNF19A, RTN4, VTI1B, BCL10, HOXA9, CMIP, SH3PXD2A, TSG101, BSDC1, MRPL58,
GLE1, RHBDD1, STYX, PCGF2, BTBD2, LDHA, ERBIN, IER5, MAPK8, ERO1B, ZNF217, ZC3H12C, DCBLD2, BRWD1, MIER3, GPR137C, TGOLN2, TMEM65, SGMS1, RAP2C, SLC39A14, PPP1R9A, RAB5A, CRY2, CEBPG,
SAMD8, TRIM23, DSC3, HMGB2, KLF9, RBSN, FBXO30, TRIR, TIA1, EXOC4

microRNA: hsa-miR-33a-5p
